MNXR131834: 13196

Reaction: (S)-malate [side 1] + malonate [side 2] = (S)-malate [side 2] + malonate [side 1]
Mass and charge balanced. Transport between compartments.
Compounds:
- (S)-malate (MNXM1107192; chebi:15589), C4H4O5, charge -2, SMILES O=C([O-])C[C@H](O)C(=O)[O-]
- malonate (MNXM730881; chebi:15792), C3H2O4, charge -2, SMILES O=C([O-])CC(=O)[O-]

The same reaction in each source database:
- Rhea 71611: malonate(out) + (S)-malate(in) = malonate(in) + (S)-malate(out)
- SABIO-RK 13196#2 (13196): Malonate [inside] + Malate [outside] <=> Malonate [outside] + Malate [inside]
